Carbon metabolism (SABIO-RK pathway) (part 2 of 3)

71. Pyruvate + NAD+ + Coenzyme A <-> NADH + H+ + CO2 + Acetyl-CoA
   dihydrolipoyl dehydrogenase (EC 1.2.4.2 2.3.1.61 1.8.1.4): Azotobacter vinelandii P18925, sucA (P20707), sucB (P20708)
   dihydrolipoyl dehydrogenase (EC 1.2.4.1 2.3.1.12 1.8.1.4): Bos taurus DLD (F1N206); Corynebacterium glutamicum; Enterococcus faecalis lpdA (Q835M1), aceF (Q835M2), pdhB (Q835M3), pdhA (Q835M4); Escherichia coli aceF (P06959), lpdA (P0A9P0), aceE (P0AFG8); Homo sapiens; Lactococcus lactis subsp. lactis; Mycobacterium tuberculosis lpdC (P9WHH9), dlaT (P9WIS7), aceE (P9WIS9); Solanum tuberosum; Sus scrofa DLD (P09623), PDHA1 (P29804)
   pyruvate dehydrogenase (acetyl-transferring) (EC 1.2.4.1): Escherichia coli aceE (P0AFG8); Homo sapiens PDHA1 (P08559), PDHB (P11177); Mycobacterium bovis; Mycobacterium smegmatis; Mycobacterium tuberculosis; Pisum sativum P52902, P52904; Scheffersomyces stipitis; Solanum tuberosum P52903, P81419
   dihydrolipoyllysine-residue (2-methylpropanoyl)transferase (EC 1.2.4.4 2.3.1.168): Bos taurus BCKDHA (P11178), DBT (P11181), BCKDHB (P21839); Oryctolagus cuniculus
   dihydrolipoyl dehydrogenase (EC 1.2.4.4 2.3.1.168 1.8.1.4): Homo sapiens; Rattus norvegicus Bckdha (P11960), Bckdhb (P35738), Dld (Q6P6R2), Dbt (Q99PU6)
   inhibitors (-): 3-Methyl-2-oxopentanoate; Thiamine 2-thiazolone diphosphate; Thiamine 2-thiothiazolone diphosphate; alpha-Ketovaline
   cofactors: Ca2+; Mg2+; Thiamine diphosphate
72. Pyruvate + ATP + Phosphate <-> Phosphoenolpyruvate + Diphosphate + AMP
   pyruvate, phosphate dikinase (EC 2.7.9.1): Arabidopsis thaliana PPDK (O23404); Clostridium symbiosum ppdK (P22983); Entamoeba histolytica PPDK (P37213); Flaveria bidentis Q39735; Flaveria brownii PPDK (Q39734); Miscanthus x giganteus C4ppdk1 (Q7XJK1); Saccharum hybrid; Triticum aestivum Q7XYB5; Zea mays PPDK1 (P11155)
   activators (+): K+; Mg2+; NH4+
   cofactors: Mg2+; NH4+
73. L-Malyl-CoA <-> Acetyl-CoA + Glyoxylate
   malyl-CoA lyase (EC 4.1.3.24): Haloarcula marismortui aceB (Q5V0X0), citE1 (Q5V463); Rhodobacter sphaeroides mcl1 (Q3J5L6)
   cofactors: Mg2+
74. NAD+ + Succinate <-> NADH + H+ + Fumarate
   fumarate reductase (NADH) (EC 1.3.1.6): Klebsiella pneumoniae KPK_2907 (B5XRB0)
   cofactors: FAD; Riboflavin-5-phosphate
75. ATP + Coenzyme A + Succinate <-> ADP + Phosphate + Succinyl-CoA
   succinate---CoA ligase (ADP-forming) (EC 6.2.1.5): Columba livia SUCLG1 (Q9YGD2), SUCLA2 (Q9YI37); Escherichia coli; Mycobacterium bovis; Mycobacterium smegmatis; Mycobacterium tuberculosis
76. Coenzyme A + GTP + Succinate <-> Phosphate + GDP + Succinyl-CoA
   succinate---CoA ligase (GDP-forming) (EC 6.2.1.4): Columba livia SUCLG1 (Q9YGD2), SUCLG2 (Q9YI36); Sus scrofa
77. Phosphate + Oxaloacetate <-> Phosphoenolpyruvate + H2O + CO2
   phosphoenolpyruvate carboxylase (EC 4.1.1.31): Acholeplasma laidlawii; Arabidopsis thaliana PPC1 (Q9MAH0); Brassica napus C7DY59; Cucumis sativus; Escherichia coli ppc (P00864); Flaveria pringlei PPCA1 (Q01647); Flaveria trinervia PPCA (P30694), PPCC (Q9FV65), PPCB (Q9FV66); Methanothermobacter thermautotrophicus ppcA (O27026); Methanothermus sociabilis; Ricinus communis; Sorghum bicolor P15804, PEPC (P29195); Triticum aestivum; Zea mays PEP1 (P04711), PEP4 (P51059), Ppc1C (Q9SAZ6)
   activators (+): Acetyl-CoA; D-Glucose 6-phosphate; Fructose 6-phosphate; Glucose 6-phosphate; Glycerol 3-phosphate; Glycine; Mg2+
   inhibitors (-): 1-Hydroxycyclopropane carboxylic acid; Aspartate; Glutamate; Isocitrate; L-Aspartate; L-Glutamate; L-Malate; L-Phospholactate; Malate; Quercetin; Rutin; Succinate
   cofactors: Mg2+; Mn2+
78. ATP + Oxaloacetate <-> Phosphoenolpyruvate + ADP + CO2
   phosphoenolpyruvate carboxykinase (ATP) (EC 4.1.1.49): Anaerobiospirillum succiniciproducens pckA (O09460); Escherichia coli pckA (P22259); Saccharomyces cerevisiae PCK1 (P10963); Trypanosoma cruzi PEPCK (P51058)
   activators (+): Ca2+
   inhibitors (-): 3-Mercaptopicolinic acid
   cofactors: Mg2+; Mn2+
79. L-Serine + Glyoxylate <-> Glycine + 3-Hydroxypyruvate
   serine---glyoxylate transaminase (EC 2.6.1.45): Arabidopsis thaliana AGT1 (Q56YA5); Hyphomicrobium methylovorum sgaA (O08374)
   cofactors: Pyridoxal phosphate
80. Phosphate + Acetyl-CoA <-> Coenzyme A + Acetyl phosphate
   phosphate acetyltransferase (EC 2.3.1.8): Escherichia coli pta (P0A9M8); Lactococcus lactis subsp. cremoris; Lactococcus lactis subsp. lactis; Methanosarcina thermophila pta (P38503)
   phosphate butyryltransferase (EC 2.3.1.19): Clostridium acetobutylicum
81. 2 Acetyl-CoA <-> Coenzyme A + Acetoacetyl-CoA
   acetyl-CoA C-acetyltransferase (EC 2.3.1.9): Arabidopsis thaliana PED1 (Q56WD9); Candida tropicalis PACTA (Q12598); Clostridium acetobutylicum thlA (P45359); Enterococcus faecalis EF_1364 (Q835L3), mvaE (Q9FD70); Helianthus annuus; Homo sapiens ACAT1 (P24752); Rattus norvegicus Acat1 (P17764), Acat2 (Q5XI22); Rhizobium sp. (Cicer); Sus scrofa LCTHIO (Q9TUF6); Thermus thermophilus; Zoogloea ramigera
   acetyl-CoA C-acyltransferase (EC 2.3.1.16): Candida tropicalis P33290; Escherichia coli fadA (P21151), fadB (P21177); Helianthus annuus; Mycobacterium tuberculosis fadA5 (I6XHI4), fadA6 (I6XHJ3); Rattus norvegicus Acaa1b (P07871), Scp2 (P11915), Acaa2 (P13437), Acaa1a (P21775)
   [acyl-carrier-protein] S-acetyltransferase (EC 2.3.1.38): Streptomyces collinus
   activators (+): K+; KCl; NaCl
   cofactors: Mg2+
82. L-Serine + Acetyl-CoA <-> Coenzyme A + O-Acetyl-L-serine
   serine O-acetyltransferase (EC 2.3.1.30): Arabidopsis thaliana SAT3 (Q39218), SAT5 (Q42538), SAT1 (Q42588), SAT2 (Q8S895), SAT4 (Q8W2B8); Escherichia coli cysE (P0A9D4), cysE (P0A9D5), cysE (P0A9D6); Haemophilus influenzae cysE (P43886); Trypanosoma cruzi SAT (Q9BKB1)
   Acyltransferases (EC 2.3.1): Schizosaccharomyces pombe cys2 (Q10341)
   inhibitors (-): Cysteine; Glycine; L-Cysteine; S-Methyl-L-cysteine; desulfo-CoA
83. Acetyl-CoA + 4-Hydroxybutanoate <-> Acetate + 4-Hydroxybutyryl-CoA
84. H2O + Crotonoyl-CoA <-> 3-Hydroxybutanoyl-CoA
   3-hydroxyoctanoyl-[acyl-carrier-protein] dehydratase (EC 4.2.1.59): Homo sapiens FASN (P49327)
   enoyl-CoA hydratase (EC 4.2.1.17): Bos taurus ECHS1 (Q58DM8); Homo sapiens ECHS1 (P30084), CDYL (Q9Y232); Mycobacterium tuberculosis htdZ (P9WNP3)
   crotonobetainyl-CoA hydratase (EC 4.2.1.149): Escherichia coli caiD (P31551)
   short-chain-enoyl-CoA hydratase (EC 4.2.1.150): Clostridium acetobutylicum crt (P52046)
85. H+ + NADPH + Crotonoyl-CoA <-> NADP+ + Butanoyl-CoA
   enoyl-[acyl-carrier-protein] reductase (NADPH, B-specific) (EC 1.3.1.10): Homo sapiens FASN (P49327)
   trans-2-enoyl-CoA reductase (NADPH) (EC 1.3.1.38): Rattus norvegicus
   trans-2-enoyl-CoA reductase (NAD+) (EC 1.3.1.44): Euglena gracilis TER (Q5EU90)
   enoyl-[acyl-carrier-protein] reductase (NADPH) (EC 1.3.1.104): Homo sapiens MECR (Q9BV79)
   inhibitors (-): trans-Hex-2-enoyl-CoA
86. ATP + 3-Phospho-D-glycerate <-> ADP + 3-Phospho-D-glyceroyl phosphate
   phosphoglycerate kinase (EC 2.7.2.3): Abramis brama; Acidovorax facilis; Beta vulgaris; Bos taurus PGK1 (Q3T0P6); Columba livia; Dromaius novae-hollandiae; Entamoeba histolytica EHI_188180 (C4M192); Equus caballus PGK1 (P00559); Escherichia coli pgk (P0A799); Gallus gallus PGK (P51903); Homo sapiens PGK1 (P00558); Lutjanus campechanus; Macropus fuliginosus; Macropus giganteus; Methanothermus fervidus pgk (P20971); Mus musculus Pgk2 (P09041), Pgk1 (P09411); Nitrosolobus multiformis; Nitrosolobus sp.; Nitrosospira sp. cbbK (Q4JDH2), Q4JDH3; Nitrosovibrio sp. cbbK (Q4JDG9), cbbK (Q4JDH0), cbbK (Q4JDH1); Oncorhynchus mykiss; Oryctolagus cuniculus; Ovis aries; Plasmodium falciparum; Pseudocheirus peregrinus; Pyrococcus woesei pgk (P61884); Rattus norvegicus Pgk1 (P16617); Saccharomyces cerevisiae PGK1 (P00560); Salmo trutta; Spinacia oleracea P29409; Sulfolobus solfataricus pgk (P50317); Sus scrofa PGK1 (Q7SIB7); Thermotoga maritima pgk/tpi (P36204); Thylogale billardieri; Trichosurus vulpecula; Turbatrix aceti; Vombatus ursinus; Zymomonas mobilis pgk (P09404)
   phosphoglycerate kinase (GTP) (EC 2.7.2.10): Entamoeba histolytica
   activators (+): Mg2+; Phosphate; Sulfate
   inhibitors (-): 2,3-Bisphosphoglycerate; 2-(p-Sulphophenylazo)-1,8-dihydroxy-3,6,-naphthalene disulphonic acid; AMP; Adenosine; Chloroquine; Hexametaphosphate; Hydroxyethylidene bisphosphonic acid; Iodoacetic acid; Mg2+; Phenylglyoxal; Phosphate; Sulfate
   cofactors: Mg2+
87. 3-Phospho-D-glycerate <-> 2-Phospho-D-glycerate
   phosphoglycerate mutase (2,3-diphosphoglycerate-dependent) (EC 5.4.2.11): Escherichia coli gpmA (P62707); Gallus gallus; Mus musculus; Oryctolagus cuniculus; Saccharomyces cerevisiae GPM1 (P00950); Schizosaccharomyces pombe gpm1 (P36623); Sus scrofa; Thermoplasma acidophilum Ta1347 (Q9HIJ2); Zymomonas mobilis gpmA (P30798)
   phosphoglycerate mutase (2,3-diphosphoglycerate-independent) (EC 5.4.2.12): Archaeoglobus fulgidus apgM1 (O28523); Bacillus subtilis; Brugia malayi; Caenorhabditis elegans; Escherichia coli gpmI (P37689); Geobacillus stearothermophilus; Onchocerca volvulus; Plasmodium falciparum; Triticum aestivum; Trypanosoma brucei PGAM (Q9NG18); Ustilago maydis UMAG_05339 (A0A0D1CH83); Zea mays P30792
   activators (+): 2,3-Bisphospho-D-glycerate; 2,3-Bisphosphoglycerate; Mn2+
   inhibitors (-): Vanadate
   cofactors: 2,3-Bisphospho-D-glycerate; 2,3-Bisphosphoglycerate
88. NAD+ + 3-Phospho-D-glycerate <-> NADH + H+ + 3-Phosphohydroxypyruvate
   phosphoglycerate dehydrogenase (EC 1.1.1.95): Arabidopsis thaliana PGDH2 (O04130), PGDH1 (O49485), PGDH3 (Q9LT69); Escherichia coli serA (P0A9T0); Homo sapiens PHGDH (O43175)
89. H2O + 6-Phospho-D-glucono-1,5-lactone <-> 6-Phospho-D-gluconate
   6-phosphogluconolactonase (EC 3.1.1.31): Bos taurus PGLS (Q2TBQ8)
90. H2O + L-Glutamate + NADP+ <-> H+ + NADPH + NH3 + 2-Oxoglutarate
   glutamate dehydrogenase (NADP+) (EC 1.4.1.4): Chlamydomonas reinhardtii gdh (Q7XXT3); Escherichia coli gdhA (P00370); Pyrobaculum islandicum Q9Y8I4; Salmonella typhimurium gdhA (P15111)
   glutamate dehydrogenase [NAD(P)+] (EC 1.4.1.3): Pyrococcus furiosus gdhA (P80319); Pyrococcus horikoshii gdhA (P0CL73); Rattus norvegicus Glud1 (P10860); Squalus acanthias; Sulfolobus solfataricus gdhA-2 (P80053); Thermococcus kodakaraensis gdhA (O59650)
   cofactors: Mg2+
91. L-Serine <-> Pyruvate + NH3
   diaminopropionate ammonia-lyase (EC 4.3.1.15): Escherichia coli ygeX (P66899); Salmonella typhimurium dpaL (P40817)
   L-serine ammonia-lyase (EC 4.3.1.17): Delftia sp. dthadh (B2DFG5); Escherichia coli tdcB (P0AGF6); Homo sapiens SDS (P20132), SDSL (Q96GA7); Rattus norvegicus Sds (P09367); Schizosaccharomyces pombe sry1 (O59791)
   tryptophanase (EC 4.1.99.1): Proteus vulgaris tnaA (P28796)
   threonine synthase (EC 4.2.3.1): Escherichia coli thrC (P00934)
   activators (+): AMP; Reduced glutathione
   cofactors: Pyridoxal phosphate
92. alpha-D-Glucose 6-phosphate <-> beta-D-Fructose 6-phosphate
   glucose-6-phosphate isomerase (EC 5.3.1.9): Rattus norvegicus; Saccharomyces cerevisiae
93. L-erythro-3-Methylmalyl-CoA <-> H2O + Mesaconyl-CoA
94. NAD+ + H2O + Formaldehyde <-> NADH + H+ + Formate
   aldehyde dehydrogenase (NAD+) (EC 1.2.1.3): Equus caballus ALDH2 (P12762); Homo sapiens ALDH1A1 (P00352), ALDH2 (P05091), ALDH9A1 (P49189); Mesocricetus auratus ALDH2 (P81178); Mus musculus; Rattus norvegicus Aldh2 (P11884), Aldh1a1 (P51647)
   aminobutyraldehyde dehydrogenase (EC 1.2.1.19): Escherichia coli patD (P77674)
   aldehyde dehydrogenase [NAD(P)+] (EC 1.2.1.5): Saccharomyces cerevisiae
   inhibitors (-): 7-O-(2,3-Dihydroxypropyl)-daidzein; 7-O-2-(1,3-Dioxanyl)ethyl-daidzein; 7-O-4-Bromobutyl-daidzein; 7-O-4-Bromohexyl-daidzein; 7-O-Allyl-daidzein; 7-O-Ethyl-daidzein; 7-O-omega-Bromopropyl-daidzein; Daidzein-7-O-[omega-carboxydecyl] ether; Daidzin; Deczein; Diethyl maleate; Hepzein; Hexzein; Ononin; Phorone
95. Formaldehyde + 5,6,7,8-Tetrahydromethanopterin <-> H2O + 5,10-Methylenetetrahydromethanopterin
   5,6,7,8-tetrahydromethanopterin hydro-lyase (EC 4.2.1.147): Methylobacterium extorquens fae (Q9FA38)
   activators (+): Mg2+
96. D-Ribulose 5-phosphate + Formaldehyde <-> 3-Oxohexulose 6-phosphate
97. H2O + 2 Formaldehyde <-> Methanol + Formate
98. D-Ribulose 5-phosphate + Formaldehyde <-> D-Arabino-6-hexulose 3-phosphate
   3-hexulose-6-phosphate synthase (EC 4.1.2.43): Methylococcus capsulatus MCA3043;MCA3049 (Q602L4)
   cofactors: Mg2+
99. D-Xylulose 5-phosphate + Formaldehyde <-> D-Glyceraldehyde 3-phosphate + Dihydroxyacetone
   transketolase (EC 2.2.1.1): Escherichia coli
100. Reduced glutathione + Formaldehyde <-> S-(Hydroxymethyl)glutathione
   S-(hydroxymethyl)glutathione dehydrogenase (EC 1.1.1.284): Bos taurus ADH5 (Q3ZC42)
101. 2-Mercaptoethanesulfonate + 5-Methyl-5,6,7,8-tetrahydromethanopterin <-> 5,6,7,8-Tetrahydromethanopterin + 2-(Methylthio)ethanesulfonate
102. N-(7-Mercaptoheptanoyl)threonine O3-phosphate + 2-(Methylthio)ethanesulfonate <-> Methane + Coenzyme M 7-mercaptoheptanoylthreonine-phosphate heterodisulfide
103. ATP + Coenzyme A + Acetate <-> Diphosphate + AMP + Acetyl-CoA
   acetate---CoA ligase (EC 6.2.1.1): Bacillus subtilis acsA (P39062); Escherichia coli acs (P27550), acs (Q8FAY8), acs (Q8X5T5); Methanothermobacter thermautotrophicus; Methanothrix thermoacetophila acsA (A0B8F1); Saccharomyces cerevisiae ACS2 (P52910), ACS1 (Q01574); Salmonella enterica acs (Q8ZKF6)
   propionate---CoA ligase (EC 6.2.1.17): Ralstonia solanacearum prpE (Q8XZ86); Salmonella enterica
   cofactors: Mg2+
104. Acetate + Succinyl-CoA <-> Acetyl-CoA + Succinate
   succinyl-CoA:acetate CoA-transferase (EC 2.8.3.18): Acetobacter aceti B3EY95
105. ATP + Acetate <-> ADP + Acetyl phosphate
   acetate kinase (EC 2.7.2.1): Enterococcus faecalis ackA (Q833H0); Escherichia coli ackA (P0A6A3); Lactococcus lactis subsp. cremoris; Lactococcus lactis subsp. lactis; Methanosarcina thermophila ackA (P38502)
   carbamate kinase (EC 2.7.2.2): Enterococcus faecalis arcC1 (P0A2X7), arcC2 (P59625)
   propionate kinase (EC 2.7.2.15): Salmonella typhimurium tdcD (O06961)
   activators (+): Guanidium chloride
   inhibitors (-): Adenosine 5-O-(3-thiotriphosphate); CrATP
   cofactors: Mg2+
106. Formate + Coenzyme F420 <-> H+ + CO2 + Reduced coenzyme F420
   formate dehydrogenase (EC 1.17.1.9): Methanobacterium formicicum
107. NAD+ + Formate <-> NADH + H+ + CO2
   formate dehydrogenase (EC 1.17.1.9): Candida boidinii FDH1 (O13437)
   inhibitors (-): Cyanide; Thiocyanate
108. ATP + Formate + 5,6,7,8-Tetrahydrofolate <-> ADP + Phosphate + 10-Formyltetrahydrofolate
   formate---tetrahydrofolate ligase (EC 6.3.4.3): Leishmania major FTHS (Q4Q735); Methylobacterium extorquens fhs (Q83WS0); Pisum sativum; Sus scrofa
   inhibitors (-): 2,4-Diamino-6-(3,4-dichlorophenoxy)-quinazoline; 2,4-Diamino-6-benzyl-5-(3-phenylpropyl)-pyrimidine; 5,10-CO-THF; Methotrexate
109. Formate + Coenzyme F420 <-> CO2 + Reduced coenzyme F420
   formate dehydrogenase (EC 1.17.1.9): Methanobacterium formicicum
110. NAD+ + Isocitrate <-> NADH + H+ + CO2 + 2-Oxoglutarate
   isocitrate dehydrogenase (NAD+) (EC 1.1.1.41): Acetobacter peroxydans; Acrididae; Bifidobacterium longum; Bos taurus IDH3B (O77784), IDH3A (P41563), IDH3G (Q58CP0); Brassica napus; Columba sp.; Escherichia coli; Homo sapiens IDH3B (O43837), IDH3A (P50213), IDH3G (P51553); Hydrogenobacter thermophilus; Lucilia sericata; Oncorhynchus mykiss; Phycomyces blakesleeanus; Pisum sativum; Rattus norvegicus Idh3g (P41565), Idh3B (Q68FX0), Idh3a (Q99NA5); Rhodomicrobium vannielii Rvan_1989 (E3I1D3); Solanum tuberosum; Streptococcus suis; Sus scrofa IDH3G (P41566), IDH3A (P56471), IDH3B (P56472); Teladorsagia circumcincta; Xenopus laevis
   isocitrate dehydrogenase (NADP+) (EC 1.1.1.42): Acidithiobacillus thiooxidans; Escherichia coli icd (P08200); Streptomyces lividans; Sulfolobus solfataricus; Thermus thermophilus
   homoisocitrate dehydrogenase (EC 1.1.1.87): Thermus thermophilus
   activators (+): 2',3'-dideoxy-ADP; 2'-O-methyl-ADP; 2-NH2-ADP; 3',5'-Cyclic AMP; 3'-deoxy-ADP; 7-Deazaadenosine 5'-diphosphate; ADP; ADP-alpha-S; ADP-amide; ADP-beta-S; AMP; AMP-PNP; ATP; Ca2+; Citrate; D-ara-ADP; Tricarballylate; dADP
   inhibitors (-): ATP; Adenylyl imidodiphosphate; Formycin 5'-diphosphate; NADH; NADPH; Oxaloacetate; Sulfate; alpha-ADP
   cofactors: Cd2+; Mg2+; Mn2+; Na+
111. NADP+ + Isocitrate <-> H+ + NADPH + CO2 + 2-Oxoglutarate
   isocitrate dehydrogenase (NADP+) (EC 1.1.1.42): Acidithiobacillus thiooxidans; Archaeoglobus fulgidus icd (O29610), icd (P08200); Bacillus subtilis icd (P39126); Bifidobacterium longum; Bos taurus IDH1 (Q9XSG3); Escherichia coli icd (O29610), icd (P08200); Halobacterium volcanii icd (D4GU92); Homo sapiens IDH1 (O75874), IDH2 (P48735); Mycobacterium tuberculosis; Oryctolagus cuniculus IDH1 (G1SI20); Pisum sativum Q6R6M7; Plasmodium falciparum PF3D7_1345700 (Q8I6T2); Rattus norvegicus Idh2 (P56574); Rattus rattus Idh1 (P41562), Idh2 (P56574); Rhodomicrobium vannielii Rvan_1989 (E3I1D3); Saccharomyces cerevisiae IDP1 (P21954), IDP2 (P41939); Streptococcus suis; Streptomyces lividans; Sulfolobus solfataricus; Sus scrofa IDH2 (P33198); Teladorsagia circumcincta; Yarrowia lipolytica YALI0_F04095g (Q6C2Y4); Zea mays
   activators (+): Fab ID7; L-Aspartate; L-Glutamate; L-Glutamine; Magnesium chloride; Mg2+; Mn2+
   inhibitors (-): ATP; Adenosine 2',5'-bisphosphate; Ca2+; Citrate; Fab ID7; Fumarate; L-Glutamine; NAD+; NADH; Oxaloacetate; Reduced glutathione; Succinate; Tricarballylate; cis-Aconitate; trans-Aconitate
   cofactors: Cd2+; Co2+; Mg2+; Mn2+; Zn2+
112. Isocitrate <-> Glyoxylate + Succinate
   isocitrate lyase (EC 4.1.3.1): Acinetobacter calcoaceticus aceA (P28467); Escherichia coli; Saccharomyces cerevisiae ICL1 (P28240); Zea mays
   cofactors: Mg2+
113. (3S)-Citryl-CoA <-> Acetyl-CoA + Oxaloacetate
114. D-Glyceraldehyde 3-phosphate + Sedoheptulose 7-phosphate <-> D-Ribose 5-phosphate + D-Xylulose 5-phosphate
   transketolase (EC 2.2.1.1): Homo sapiens TKT (P29401); Rhodobacter sphaeroides; Saccharomyces cerevisiae TKL1 (P23254), TKL2 (P33315)
   (EC -): Zea mays
   cofactors: Thiamine diphosphate
115. NADH + H+ + 3-Hydroxypyruvate <-> NAD+ + Glycerate
   Acting on the CH-OH group of donors (EC 1.1): Enterococcus faecalis
   L-lactate dehydrogenase (EC 1.1.1.27): Homo sapiens; Plasmodium falciparum; Toxoplasma gondii
   hydroxypyruvate reductase (EC 1.1.1.81): Blautia hydrogenotrophica hpr (C0CMQ8); Bos taurus; Hyphomicrobium methylovorum Q59463
   D-lactate dehydrogenase (EC 1.1.1.28): Lactobacillus pentosus P26298; Lactobacillus plantarum
   glyoxylate reductase (EC 1.1.1.26): Thermococcus litoralis gyaR (Q9C4M5)
   glycerate dehydrogenase (EC 1.1.1.29): Spinacia oleracea; Zea mays
   L-serine 3-dehydrogenase (NAD+) (EC 1.1.1.387): Pseudomonas aeruginosa
   inhibitors (-): Dihydroxyfumarate
116. 2-Phospho-D-glycerate <-> Phosphoenolpyruvate + H2O
   phosphopyruvate hydratase (EC 4.2.1.11): Actinomyces naeslundii; Bacillus megaterium; Bacillus subtilis eno (P37869); Bos taurus ENO3 (Q3ZC09), ENO1 (Q9XSJ4); Busycon canaliculatum; Canis familiaris Q28226; Entamoeba histolytica ENO (P51555); Escherichia coli eno (P0A6P9); Glycine max Q6RIB7; Homo sapiens ENO1 (P06733), ENO2 (P09104), ENO3 (P13929); Ilyanassa obsoleta; Lactobacillus rhamnosus; Leuconostoc mesenteroides enolA (Q1ET73); Littorina littorea; Macaca mulatta; Mercenaria mercenaria; Mus musculus Eno1 (P17182), Eno2 (P17183); Mytilus edulis; Nucella lapillus; Oncorhynchus keta; Oncorhynchus kisutch; Oryctolagus cuniculus ENO3 (P25704); Planorbis corneus; Plasmodium falciparum ENO (Q27727), ENO (Q8IJN7); Pyrococcus furiosus eno (Q8U477); Rattus norvegicus Eno1 (P04764); Ricinus communis P42896; Saccharomyces cerevisiae ENO1 (P00924), ENO2 (P00925), ERR2 (P0CX11), ERR3 (P42222); Spinacia oleracea eno (Q9LEE0); Streptococcus mutans eno (Q8DTS9); Streptococcus pneumoniae eno (Q97QS2); Streptococcus pyogenes eno (Q5XD01); Streptococcus ratti; Streptococcus salivarius; Streptococcus sanguis A0A024F8D9; Sus scrofa ENO3 (Q1KYT0); Toxoplasma gondii ENO2 (Q9BPL7), ENO1 (Q9UAE6); Trachemys scripta Q9W7L1; Trypanosoma brucei Tb10.70.4740 (Q38BV6); Ustilago maydis UMAG_03356 (A0A0D1E2E4); Xenopus laevis eno1 (P08734); Zymomonas mobilis eno (P33675)
   activators (+): ADP; AMP; Cd2+; Cu2+; Mg2+; Mn2+; Potassium bromide; Zn2+
   inhibitors (-): (E)-Phosphoenol-2-ketobutyrate; (Z)-Phosphoenol-2-ketobutyrate; 1-Hydroxycyclopropane carboxylic acid; 2-Phospho 3-butynoate; 2-Phospho 3-chloro 3-butenoate; 2-Phosphoglycolate; 3-Aminoenolpyruvate 2-phosphate; 3-Chloro 2-phospholactate; ATP; Ca2+; Cd2+; Citrate; Co2+; Cu2+; D-Phospholactate; D-Tartronate semialdehyde phosphate; Diphosphate; Disodium fluorophosphate; F-; I-; Isocitrate; L-Phospholactate; Li+; Mg2+; Mn2+; Na+; NaCl; Ni2+; Nitrate; Perchlorate; Phosphate; Thiocyanate; Zn2+
   cofactors: Co2+; Mg2+; Mn2+; Ni2+; Zn2+
117. ATP + D-Ribose 5-phosphate <-> AMP + 5-Phospho-alpha-D-ribose 1-diphosphate
   ribose-phosphate diphosphokinase (EC 2.7.6.1): Bacillus subtilis prs (P14193); Escherichia coli prs (P0A717); Homo sapiens PRPS1 (P60891); Methanocaldococcus jannaschii prs (Q58761); Mycobacterium tuberculosis prs (P9WKE3); Rattus norvegicus Prpsap2 (O08618), Prps2 (P09330), Prps1 (P60892), Prpsap1 (Q63468); Salmonella typhimurium prs (P0A1V6); Spinacia oleracea PRS4 (Q9XGA1)
   activators (+): Mg2+; Phosphate
   inhibitors (-): ADP; Ca2+; GDP; alpha,beta-Methylene ATP
   cofactors: Mg2+; Mn2+; Phosphate
118. D-Ribose 5-phosphate <-> D-Ribulose 5-phosphate
   glucose-6-phosphate isomerase (EC 5.3.1.9): Lactobacillus casei
   ribose-5-phosphate isomerase (EC 5.3.1.6): Escherichia coli rpiA (P0A7Z0), rpiB (P37351); Mycobacterium tuberculosis rpiB (P9WKD7); Saccharomyces cerevisiae RKI1 (Q12189); Spinacia oleracea Q8RU73
   activators (+): Ethylamine
   inhibitors (-): 3-Phospho-D-glycerate; 4-Phospho-D-erythronate; Arabinose 5-phosphate; D-5-Phosphoribonic acid; D-Allose 6-phosphate; D-Arabinose 5-phosphate; D-Erythronic acid; D-Erythrose 4-phosphate; D-Psicose 6-phosphate; D-Xylulose 5-phosphate; Erythrose-4-phosphate; Fructose 6-phosphate; Malonate; Phosphate
119. Glycerate 3-phosphate + NAD+ <-> NADH + H+ + 3-Phosphohydroxypyruvate
   phosphoglycerate dehydrogenase (EC 1.1.1.95): Escherichia coli serA (P0A9T0); Homo sapiens
   inhibitors (-): Serine
120. Reduced coenzyme F420 + 5,10-Methylenetetrahydromethanopterin <-> Coenzyme F420 + 5-Methyl-5,6,7,8-tetrahydromethanopterin
   5,10-methylenetetrahydromethanopterin reductase (EC 1.5.98.2): Methanopyrus kandleri mer (Q8TXY4)
121. Coenzyme F420 + 5,10-Methylenetetrahydromethanopterin <-> Reduced coenzyme F420 + 5,10-Methenyltetrahydromethanopterin
122. NADP+ + 5,10-Methylenetetrahydrofolate <-> H+ + NADPH + 5,10-Methenyltetrahydrofolate
   methylenetetrahydrofolate dehydrogenase (NADP+) (EC 1.5.1.5): Escherichia coli folD (P24186); Leishmania major Q4Q9F9; Photobacterium phosphoreum folD (P51696); Sus scrofa
   methylenetetrahydrofolate dehydrogenase (NAD+) (EC 1.5.1.15): Homo sapiens MTHFD2 (P13995)
   inhibitors (-): 3-Aminopyridine adenine dinucleotide phosphate; Diethyl pyrocarbonate; Folate; NAD+
   cofactors: Mg2+; Phosphate
123. H2O + Glycine + 5,10-Methylenetetrahydrofolate <-> L-Serine + 5,6,7,8-Tetrahydrofolate
   glycine hydroxymethyltransferase (EC 2.1.2.1): Arabidopsis thaliana SHM4 (O23254), SHM2 (Q94C74), SHM3 (Q94JQ3); Bombyx mori 692975 (Q2F5L3); Escherichia coli glyA (P0A825); Geobacillus stearothermophilus glyA (Q7SIB6); Glycine max; Homo sapiens SHMT1 (P34896), SHMT2 (P34897); Macaca radiata; Oryctolagus cuniculus SHMT1 (P07511); Ovis aries SHMT1 (P35623); Plasmodium falciparum SHMT (Q8I566); Plasmodium vivax A5K8L9; Rattus norvegicus Shmt2 (Q5U3Z7), Shmt1 (Q6TXG7); Trypanosoma cruzi V5BBD6; Vigna radiata
   activators (+): L-Lysine; L-Methionine; NADH; Thiamine monophosphate
   inhibitors (-): 5,10-Methenyltetrahydrofolate; 5-Methyltetrahydrofolate; AMP; ATP; Aminopterin; Cycloserine; Dichloromethotrexate; Folate; Glycine; Methotrexate
   cofactors: Pyridoxal phosphate
124. ATP + D-Gluconate <-> ADP + 6-Phospho-D-gluconate
   gluconokinase (EC 2.7.1.12): Sus scrofa
   activators (+): Mg2+
   inhibitors (-): Cu2+
125. D-Gluconate <-> H2O + 2-Dehydro-3-deoxy-D-gluconate
   gluconate dehydratase (EC 4.2.1.39): Sulfolobus solfataricus
   xylonate dehydratase (EC 4.2.1.82): Halobacterium volcanii
126. Glycine + 2-Oxoglutarate <-> L-Glutamate + Glyoxylate
   glycine transaminase (EC 2.6.1.4): Arabidopsis thaliana GGAT1 (Q9LR30), GGAT2 (Q9S7E9)
   kynurenine---oxoglutarate transaminase (EC 2.6.1.7): Homo sapiens AADAT (Q8N5Z0)
   cofactors: Pyridoxal phosphate
127. NAD+ + Glycine + 5,6,7,8-Tetrahydrofolate <-> NADH + H+ + CO2 + NH3 + 5,10-Methylenetetrahydrofolate
   aminomethyltransferase (EC 1.4.4.2 1.8.1.4 2.1.2.10): Canis familiaris DLD (P49819), AMT (Q9TSZ7); Homo sapiens DLD (P09622), GLDC (P23378), GCSH (P23434), AMT (P48728); Oryctolagus cuniculus GCSH (Q9N121); Rattus norvegicus Gcsh (Q5I0P2), Amt (Q5XI85), Dld (Q6P6R2)
   aminomethyltransferase (EC 2.1.2.10): Pisum sativum
   dihydrolipoyl dehydrogenase (EC 1.4.4.2 2.1.2.10 1.8.1.4): Pisum sativum GDCSH (P16048), GDCSP (P26969), LPD (P31023), GDCST (P49364)
   cofactors: H protein
128. NADP+ + 3-Hydroxybutanoyl-CoA <-> H+ + NADPH + Acetoacetyl-CoA
   3-oxoacyl-[acyl-carrier-protein] reductase (EC 1.1.1.100): Homo sapiens FASN (P49327)
129. FAD + Butanoyl-CoA <-> Crotonoyl-CoA + FADH2
   butyryl-CoA dehydrogenase (EC 1.3.8.1): Homo sapiens ACADS (P16219); Rattus norvegicus Acads (P15651)
   medium-chain-acyl-CoA dehydrogenase (EC 1.3.8.7): Homo sapiens ACADM (P11310); Rattus norvegicus Acadm (P08503)
   isovaleryl-CoA dehydrogenase (EC 1.3.8.4): Homo sapiens IVD (P26440)
   activators (+): Electron-transferring flavoprotein; Phenazine methosulfate
130. NAD+ + Butanoyl-CoA <-> NADH + H+ + Crotonoyl-CoA
   enoyl-[acyl-carrier-protein] reductase (NADH) (EC 1.3.1.9): Arabidopsis thaliana MOD1 (Q9SLA8); Escherichia coli fabI (P0AEK4); Plasmodium falciparum fabI (Q965D5), FabI (Q9BH77); Pseudomonas aeruginosa fabI (Q9ZFE4); Spinacia oleracea; Staphylococcus aureus fabI (Q2FZQ3); Streptococcus pneumoniae fabK (Q9FBC5)
   trans-2-enoyl-CoA reductase (NAD+) (EC 1.3.1.44): Euglena gracilis TER (Q5EU90); Vibrio cholerae fabV (Q9KRA3)
   inhibitors (-): (4R)-4-Benzyl-2-(thiophen-3-yl)-4,5-dihydro-1,3-oxazole; (4S)-4-Benzyl-2-(thiophen-3-yl)-4,5-dihydro-1,3-oxazole; 1-Benzyl-4-(4-methoxyphenyl)-1H-imidazole; 1-Benzyl-4-[4-(trifluoromethyl)phenyl]-1H-imidazole; 1-Methyl-4-(thiophen-3-yl)-1H-imidazole; 1-[(2-Methylphenyl)methyl]-4-(thiophen-3-yl)-1H-imidazole; 1-[(3-Methylphenyl)methyl]-4-(thiophen-3-yl)-1H-imidazole; 1-[(3-Nitrophenyl)methyl]-4-(thiophen-3-yl)-1H-imidazole; 1-[(4-Methoxyphenyl)methyl]-4-(thiophen-3-yl)-1H-imidazole; 1-[(4-Methylphenyl)methyl]-4-(thiophen-2-yl)-1H-imidazole; 1-[(4-Methylphenyl)methyl]-4-(thiophen-3-yl)-1H-imidazole; 1-[([1,1'-Biphenyl]-4-yl)methyl]-4-(thiophen-3-yl)-1H-imidazole; 3-[(4-Methylphenyl)methyl]-5-(thiophen-3-yl)-1,2,4-oxadiazole; 4-(2,3-Dichlorophenyl)-1-[(4-Methylphenyl)methyl]-1H-imidazole; 4-(4-Methoxyphenyl)-1-[(4-methylphenyl)methyl]-1H-imidazole; 4-(4-Methoxyphenyl)-1-{[4-(trifluoromethyl)phenyl]methyl}-1H-imidazole; 4-[(4-Methylphenyl)methyl]-2-(thiophen-3-yl)-1,3-oxazole; 4-{[4-(Thiophen-3-yl)-1H-imidazol-1-yl]methyl}aniline; 4-{[4-(Thiophen-3-yl)-1H-imidazol-1-yl]methyl}benzoic acid; 5-(4-Methoxyphenyl)-2-[(3-methylphenyl)methyl]-1H-imidazole; 5-[(4-Methylphenyl)methyl]-3-(thiophen-3-yl)-1,2,4-oxadiazole; 6-Methyl-2-(propylsulfonyl)thieno[3,2-d][1,2,3]diazaborinin-1(2H)-ol; Cyperine; Phenylimidazole derivative; Triclosan